A lipid-related gene of Caenorhabditis elegans (LIPID MAPS Proteome Database).

Catalytic Activity: Phosphatidylcholine + H(2)O = 1- acylglycerophosphocholine + a carboxylate
Catalytic Activity: Phosphatidylcholine + H(2)O = 1- acylglycerophosphocholine + a carboxylate. {ECO:0000256 RuleBase:RU361236}.
Cofactor: Note=Binds 1 calcium ion per subunit. ;
Cofactor: Note=Binds 1 calcium ion per subunit. {ECO:0000256 RuleBase:RU361236};
Similarity: Belongs to the phospholipase A2 family
Similarity: Belongs to the phospholipase A2 family. {ECO:0000256 RuleBase:RU361236}.
Subcellular Location: Secreted .
Subcellular Location: Secreted {ECO:0000256 RuleBase:RU361236}.
KEGG pathways: alpha-Linolenic acid metabolism; Arachidonic acid metabolism; Ether lipid metabolism; Glycerophospholipid metabolism; Linoleic acid metabolism; Metabolic pathways
Reactome pathways: Acyl chain remodelling of PC; Acyl chain remodelling of PE; Acyl chain remodelling of PG; Acyl chain remodelling of PI; Acyl chain remodelling of PS; Glycerophospholipid biosynthesis; Metabolism; Metabolism of lipids and lipoproteins; Phospholipid metabolism; Synthesis of PA
GO function: calcium ion binding (IEA); phospholipase A2 activity (IEA)
GO process: lipid catabolic process (IEA); phospholipid metabolic process (IEA)
GO component: extracellular region (IEA)
Domains: Phospholipase A2; Phospholipase A2 domain; Phospholipase A2, active site

This is C07E3.9, Protein C07E3.9 (Caenorhabditis elegans).